Reaction: Asparaginyl-Tyrosyl-Glycine (MNXM744643) [side 1] = Asparaginyl-Tyrosyl-Glycine (MNXM744643) [side 2]
Mass and charge balanced. Transport between compartments.
Compounds:
- Asparaginyl-Tyrosyl-Glycine (MNXM744643; biggM:asntyrgly), C15H20N4O6, charge 0, SMILES NC(=O)C[C@@H](N)C(=O)N[C@@H](CC1=CC=C(O)C=C1)C(=O)NCC(=O)O

The same reaction in each source database:
- BiGG: Asparaginyl-Tyrosyl-Glycine [model boundary] = Asparaginyl-Tyrosyl-Glycine [extracellular]

Names: Exchange of AsntyrGly

Source identifiers: BiGG EX_asntyrgly_e
MetaNetX MNXR156709
